# FprB probable oxidoreductase (fprB, PA4615)

Organism: Pseudomonas aeruginosa PAO1
Location: Cytoplasmic
General function: oxidation-reduction process, cellular response to osmotic stress, cellular response to oxidative stress
Specific function: oxidoreductase activity, aconitate hydratase activity, succinate dehydrogenase activity

## Gene Ontology
Function: oxidoreductase activity; aconitate hydratase activity; succinate dehydrogenase activity
Process: oxidation-reduction process; cellular response to osmotic stress; cellular response to oxidative stress